Kinetic measurements of one enzymatic reaction
Bacillus subtilis: 23S rRNA (adenine2085-N6)-dimethyltransferase (EC 2.1.1.184).
  forward direction; rate law Michaelis-Menten; recombinant; pH 7.5, 37 °C; concentration(Adenine2085 in 23S rRNA) 1e-10 to 1e-07 M, Km(Adenine2085 in 23S rRNA) 3.75e-08 M, Vmax 1.117e-10 mol s^-1 g^-1, concentration(unknown compound) 0.005 mg/ml, concentration(S-Adenosyl-L-methionine) 1.6e-09 M
  forward direction; rate law Michaelis-Menten; recombinant; pH 7.5, 37 °C; Vmax 1.05e-10 mol s^-1 g^-1, Km(Adenine2085 in 23S rRNA) 3.44e-08 M, concentration(Adenine2085 in 23S rRNA) 1e-10 to 1e-07 M, concentration(unknown compound) 0.005 mg/ml, concentration(S-Adenosyl-L-methionine) 1.6e-09 M
  forward direction; rate law Michaelis-Menten; recombinant; pH 7.5, 37 °C; Vmax 1.483e-10 mol s^-1 g^-1, concentration(Adenine2085 in 23S rRNA) 3.5e-10 to 4e-07 M, concentration(S-Adenosyl-L-methionine) 1.6e-09 M, concentration(unknown compound) 0.005 mg/ml, Km(Adenine2085 in 23S rRNA) 1.44e-07 M
Bacillus subtilis: 23S rRNA (adenine2085-N6)-dimethyltransferase (EC 2.1.1.184), ermC' (P13956). Source: Substrate requirements for ErmC' methyltransferase activity (PMID 7543473).
  forward direction; rate law Michaelis-Menten; recombinant; pH 7.5, 37 °C; Vmax 8e-10 mol s^-1 g^-1, concentration(unknown compound) 0.005 mg/ml, concentration(S-Adenosyl-L-methionine) 1.6e-09 M, concentration(Adenine2085 in 23S rRNA) 1e-07 to 7.5e-07 M, Km(Adenine2085 in 23S rRNA) 9.1e-07 M

Reaction: S-Adenosyl-L-methionine + Adenine2085 in 23S rRNA <-> S-Adenosyl-L-homocysteine + N6-Methyladenine2085 in 23S rRNA (SABIO-RK)
MetaNetX Reaction: MNXR132243